ZNF622 (zinc finger protein 622)
Homo sapiens, PhosphoSitePlus regulatory sites

Protein type: Transcription factor
UniProt: Q969S3

Modified sites with a known effect (2):
- S314 phosphorylation: WCNEKGKsFYSTEAV | domain zf-C2H2_2 | function: phosphorylation | process: apoptosis, induced; transcription, induced; signaling pathway regulation | note: increases phosphorylation of ASK1 substrates. Suppress PDK1 signaling | PMID 21771788
- T318 phosphorylation: KGKSFYStEAVQAHM | domain zf-C2H2_2 | function: phosphorylation | process: apoptosis, induced; transcription, induced; signaling pathway regulation | note: increases phosphorylation of ASK1 substrates. Suppress PDK1 signaling | PMID 21771788
